Curated chemical-gene interactions, Comparative Toxicogenomics Database
Organism: Homo sapiens

The compound results in decreased expression of mRNA:
- MALAT1 (PMID 29119387)

The compound results in decreased phosphorylation of protein:
- MAPK1 (PMID 29119387)

Effects on cell and tissue processes:
- the compound promotes the reaction [Arsenic Trioxide results in decreased cell population proliferation], in Bone Marrow, Cell Line, Tumor (PMID 29119387)
- the compound results in decreased cell population proliferation, in Bone Marrow, Cell Line, Tumor (PMID 29119387)

Compound: 5-chloro-N2-(1-(5-fluoropyridin-2-yl)ethyl)-N4-(5-isopropoxy-1H-pyrazol-3-yl)pyrimidine-2,4-diamine (MeSH C544309)
